# MARVELD2
Organism: Homo sapiens

Complexes listed under this subunit:
MARVELD2 x2 [PDB; PDB:5n7i, PDB:5n7k]